# PNPT1
Type: protein
Organism: Homo sapiens
Identifier: Q8TCS8
Protein name: Polyribonucleotide nucleotidyltransferase 1, mitochondrial

Curated causal relations that act on it:
1. PRKDC (DNA-dependent protein kinase catalytic subunit) up-regulates the activity of PNPT1 by phosphorylation at Ser776 (IVMGEPIsQSSSNSQ).
  Evidence (PMID 22815474; Homo sapiens): We also demonstrated that DNAPK phosphorylates PNPase at Ser-776, which is critical for its ribonuclease activity.